Reaction: N6-(1,2-Dicarboxyethyl)-AMP <-> AMP + Fumarate (SABIO-RK)
Pathways: Alanine, aspartate and glutamate metabolism; Biosynthesis of cofactors; Metabolic pathways; Purine metabolism
KEGG Reaction: R01083
MetaNetX Reaction: MNXR95493
Rhea Reaction: 16854
MetaCyc Reaction: AMPSYN-RXN

Bacillus subtilis: adenylosuccinate lyase (EC 4.3.2.2), purB (P12047). Source: The characterization of mutant Bacillus subtilis adenylosuccinate lyases corresponding to severe human adenylosuccinate lyase deficiencies (PMID 12876319).
  - N6-(1,2-Dicarboxyethyl)-AMP => AMP + Fumarate; rate law Michaelis-Menten; recombinant; pH 7, 25 °C; kcat 1.3 ± 0.16 s^-1, Vmax 2.6e-05 ± 3.167e-06 mol s^-1 g^-1, concentration(N6-(1,2-Dicarboxyethyl)-AMP) 0 to 9e-05 M, concentration(unknown compound) 0.4 mg/ml, Km(N6-(1,2-Dicarboxyethyl)-AMP) 3.46e-06 ± 4.4e-07 M, kcat/Km(N6-(1,2-Dicarboxyethyl)-AMP) 3.75e+05 M^-1 s^-1
  - N6-(1,2-Dicarboxyethyl)-AMP => Fumarate + AMP
  - N6-(1,2-Dicarboxyethyl)-AMP => AMP + Fumarate
Bacillus subtilis: adenylosuccinate lyase (EC 4.3.2.2), purB (P12047). Source: Two novel mutant human adenylosuccinate lyases (ASLs) associated with autism and characterization of the equivalent mutant Bacillus subtilis ASL (PMID 15471876).
  - N6-(1,2-Dicarboxyethyl)-AMP => AMP + Fumarate; pH 7, 25 °C; kcat 1.57 ± 0.03 s^-1, Km(N6-(1,2-Dicarboxyethyl)-AMP) 4e-06 ± 7e-07 M, kcat/Km(N6-(1,2-Dicarboxyethyl)-AMP) 3.9e+05 M^-1 s^-1, Vmax 3.117e-05 ± 6.667e-07 mol s^-1 g^-1, concentration(N6-(1,2-Dicarboxyethyl)-AMP) 5e-06 to 0.00015 M
  - N6-(1,2-Dicarboxyethyl)-AMP => Fumarate + AMP
  - N6-(1,2-Dicarboxyethyl)-AMP => AMP + Fumarate
Bacillus subtilis: adenylosuccinate lyase (EC 4.3.2.2), purB (P12047). Source: Effect of a new non-cleavable substrate analog on wild-type and serine mutants in the signature sequence of adenylosuccinate lyase of Bacillus subtilis and Homo sapiens (PMID 18469177).
  - N6-(1,2-Dicarboxyethyl)-AMP => AMP + Fumarate; rate law Michaelis-Menten; recombinant; pH 7, 25 °C; Km(N6-(1,2-Dicarboxyethyl)-AMP) 2.03e-06 ± 4.6e-07 M, Vmax 2.1e-05 ± 5e-07 mol s^-1 g^-1, concentration(N6-(1,2-Dicarboxyethyl)-AMP) 1e-06 to 0.00015 M
  - N6-(1,2-Dicarboxyethyl)-AMP => AMP + Fumarate; inhibited by Adenosine phosphonobutyrate diphosphate; rate law Competitive inhibition; recombinant; pH 7, 25 °C; concentration(Adenosine phosphonobutyrate diphosphate) 2.5e-07 to 1e-06 M, Km(N6-(1,2-Dicarboxyethyl)-AMP) 2.03e-06 ± 4.6e-07 M, concentration(N6-(1,2-Dicarboxyethyl)-AMP) 1e-06 to 0.00015 M, Vmax 2.033e-05 to 2.1e-05 ± 5e-07 mol s^-1 g^-1, Ki(Adenosine phosphonobutyrate diphosphate) 1.8e-07 ± 4e-08 M
  - N6-(1,2-Dicarboxyethyl)-AMP => Fumarate + AMP; recombinant; pH 7, 25 °C; Vmax 2.2e-05 ± 5e-07 mol s^-1 g^-1, kcat/Km(N6-(1,2-Dicarboxyethyl)-AMP) 3.28e+05 M^-1 s^-1, Km(N6-(1,2-Dicarboxyethyl)-AMP) 2.9e-06 ± 5e-07 M, concentration(unknown compound) 1.99e-05 M, concentration(N6-(1,2-Dicarboxyethyl)-AMP) 2.5e-07 to 0.00012 M
Bacillus subtilis: adenylosuccinate lyase (EC 4.3.2.2), purB (P12047). Source: His68 and His141 are critical contributors to the intersubunit catalytic site of adenylosuccinate lyase of bacillus subtilis (PMID 9890879).
  - N6-(1,2-Dicarboxyethyl)-AMP => Fumarate + AMP; rate law Michaelis-Menten; recombinant; pH 7, 25 °C; Keq 0.0069 M, kcat 1.7 ± 0.1 s^-1, Km(N6-(1,2-Dicarboxyethyl)-AMP) 2.6e-06 ± 4e-07 M, kcat/Km(N6-(1,2-Dicarboxyethyl)-AMP) 6.5e+05 M^-1 s^-1
  - N6-(1,2-Dicarboxyethyl)-AMP => AMP + Fumarate
  - Fumarate + AMP => N6-(1,2-Dicarboxyethyl)-AMP; rate law Competitive product inhibition; recombinant; pH 7, 25 °C; Ki(AMP) 4.6e-06 M
  - N6-(1,2-Dicarboxyethyl)-AMP => Fumarate + AMP
Homo sapiens: adenylosuccinate lyase (EC 4.3.2.2), ADSL (P30566). Source: Effect of a new non-cleavable substrate analog on wild-type and serine mutants in the signature sequence of adenylosuccinate lyase of Bacillus subtilis and Homo sapiens (PMID 18469177).
  - N6-(1,2-Dicarboxyethyl)-AMP => Fumarate + AMP; rate law Michaelis-Menten; recombinant; pH 7, 25 °C; concentration(N6-(1,2-Dicarboxyethyl)-AMP) 1e-06 to 0.00015 M, Km(N6-(1,2-Dicarboxyethyl)-AMP) 1.63e-06 ± 2.8e-07 M, Vmax 5.383e-05 ± 1.5e-06 mol s^-1 g^-1
  - N6-(1,2-Dicarboxyethyl)-AMP => AMP + Fumarate; inhibited by Adenosine phosphonobutyrate diphosphate; rate law Competitive inhibition; recombinant; pH 7, 25 °C; Km(N6-(1,2-Dicarboxyethyl)-AMP) 1.63e-06 ± 2.8e-07 M, concentration(N6-(1,2-Dicarboxyethyl)-AMP) 1e-06 to 0.00015 M, concentration(Adenosine phosphonobutyrate diphosphate) 2.5e-07 to 1e-06 M, Ki(Adenosine phosphonobutyrate diphosphate) 9e-08 ± 4e-08 M, Vmax 5.217e-05 to 5.517e-05 ± 2.333e-06 mol s^-1 g^-1
  - N6-(1,2-Dicarboxyethyl)-AMP => Fumarate + AMP; recombinant; pH 7, 25 °C; concentration(unknown compound) 1.99e-05 M, kcat/Km(N6-(1,2-Dicarboxyethyl)-AMP) 1.72e+06 M^-1 s^-1, concentration(N6-(1,2-Dicarboxyethyl)-AMP) 2.5e-07 to 0.00012 M, Km(N6-(1,2-Dicarboxyethyl)-AMP) 1.6e-06 ± 3e-07 M, Vmax 5.383e-05 ± 1.5e-06 mol s^-1 g^-1
  - N6-(1,2-Dicarboxyethyl)-AMP => Fumarate + AMP